MRPS16 (mitochondrial ribosomal protein S16)
Signalling relations curated in SPIKE. Organism: Homo sapiens.

Interacts with: PINX1 (IP) [PMID 17353931]; PRKAB1 (Y2H) [PMID 17145710, 17353931]; TNIK (Y2H) [PMID 17145710]; VHL (Y2H) [PMID 17145710]; MCC (Y2H) [PMID 17145710]; PHLDA3 (Y2H) [PMID 17145710, 17353931]